# Dihydroorotase (gene PYRC, UniProt Q5GSJ0, HMDBP12486); also called DHOase

Organism: Wolbachia endosymbiont strain TRS of Brugia malayi
EC: 3.5.2.3
Specific function: Catalyzes the reversible cyclization of carbamoyl aspartate to dihydroorotate.
Domains: Amidohydro_1 (PF01979)

## Associated metabolites
Carbamoyl

## Pathways
Biosynthesis of cofactors (map01240); Pyrimidine metabolism (map00240); UMP biosynthesis via de novo pathway

## Gene Ontology
Biological process: 'de novo' UMP biosynthetic process
Molecular function: zinc ion binding; dihydroorotase activity

## References
PMID 15780005